Pathway figure: ClpP–HSPA8 axis in EOC
Paper: Mitochondrial Protease ClpP: Cancer Marker and Drug Target. Domenico Armenise, et al. Pharmaceuticals (Basel). 2025 Oct;18(10). PMC12567467, F11
Automatic matches of the figure's words to Homo sapiens gene names (unchecked): CLPP, HSPA8, PTEN, TSC1, BAD, CCND1

Caption: Schematic representation of ClpP–HSPA8 axis in EOC. HSPA8 destabilizes ClpP, promoting chemoresistance through enhanced mitophagy and mitochondrial resilience. ClpP activation by drugs disrupts key oncogenic signaling pathways, including MAPK/ERK and PI3K/AKT/mTOR, leading to downregulation of survival signaling, impaired proliferation, migration, and angiogenesis, and induction of apoptosis
